Pyruvate
KEGG compound C00022
Also called: Pyruvic acid; 2-Oxopropanoate; 2-Oxopropanoic acid; Pyroracemic acid

## Properties
  Formula: C3H4O3
  Exact mass: 88.0160
  Mol weight: 88.06

## Reactions
  2-Acetolactate + CO2 <=> 2 Pyruvate (R00006, EC 2.2.1.6)
  Parapyruvate <=> 2 Pyruvate (R00008, EC 4.1.3.17)
  Pyruvate + Thiamin diphosphate <=> 2-(alpha-Hydroxyethyl)thiamine diphosphate + CO2 (R00014, EC 1.2.4.1, 2.2.1.6)
  2,3-Diaminopropanoate + H2O <=> Pyruvate + 2 Ammonia (R00195, EC 4.3.1.15)
  (S)-Lactate + 2 Ferricytochrome c <=> Pyruvate + 2 Ferrocytochrome c + 2 H+ (R00196, EC 1.1.2.3)
  (R)-Lactate + 2 Ferricytochrome c <=> Pyruvate + 2 Ferrocytochrome c + 2 H+ (R00197, EC 1.1.2.4)
  (R)-Lactate + 2 Ferricytochrome c-553 <=> Pyruvate + 2 Ferrocytochrome c-553 + 2 H+ (R00198, EC 1.1.2.5)
  ATP + Pyruvate + H2O <=> AMP + Phosphoenolpyruvate + Orthophosphate (R00199, EC 2.7.9.2)
  ATP + Pyruvate <=> ADP + Phosphoenolpyruvate (R00200, EC 2.7.1.40)
  Methylglyoxal + NAD+ + H2O <=> Pyruvate + NADH + H+ (R00203, EC 1.2.1.22, 1.2.1.23)
  Methylglyoxal + NADP+ + H2O <=> Pyruvate + NADPH + H+ (R00205, EC 1.2.1.49)
  ATP + Pyruvate + Orthophosphate <=> AMP + Phosphoenolpyruvate + Diphosphate (R00206, EC 2.7.9.1)
  Pyruvate + Orthophosphate + Oxygen <=> Acetyl phosphate + Hydrogen peroxide + CO2 (R00207, EC 1.2.3.3)
  Phosphoenolpyruvate + H2O <=> Pyruvate + Orthophosphate (R00208, EC 3.1.3.60)
  Pyruvate + CoA + NAD+ <=> Acetyl-CoA + CO2 + NADH + H+ (R00209, EC 1.2.1.104)
  Pyruvate + CoA + NADP+ <=> Acetyl-CoA + CO2 + NADPH + H+ (R00210, EC 1.2.1.51)
  Pyruvate + CoA + Oxygen <=> Hydrogen peroxide + Acetyl-CoA + CO2 (R00211, EC 1.2.3.6)
  Acetyl-CoA + Formate <=> CoA + Pyruvate (R00212, EC 2.3.1.54)
  O-Carbamoyl-L-serine + H2O <=> Pyruvate + 2 Ammonia + CO2 (R00213, EC 4.3.1.13)
  (S)-Malate + NAD+ <=> Pyruvate + CO2 + NADH + H+ (R00214, EC 1.1.1.38, 1.1.1.39)
  (R)-Malate + NAD+ <=> Pyruvate + CO2 + NADH + H+ (R00215, EC 1.1.1.83)
  (S)-Malate + NADP+ <=> Pyruvate + CO2 + NADPH + H+ (R00216, EC 1.1.1.40)
  Oxaloacetate <=> Pyruvate + CO2 (R00217, EC 1.1.1.38, 1.1.1.40)
  Acetylenedicarboxylate + H2O <=> Pyruvate + CO2 (R00218, EC 4.1.1.78)
  Pyruvate + CO2 <=> 2-Hydroxyethylenedicarboxylate (R00219, EC 4.1.1.-)
  L-Serine <=> Pyruvate + Ammonia (R00220, EC 4.3.1.17, 4.3.1.19)
  D-Serine <=> Pyruvate + Ammonia (R00221, EC 4.3.1.18)
  Serine <=> Pyruvate + Ammonia (R00223, EC 4.3.1.15)
  Pyruvate <=> Acetaldehyde + CO2 (R00224, EC 4.1.1.1)
  (S)-2-Acetolactate + CO2 <=> 2 Pyruvate (R00226, EC 2.2.1.6)
  (3S)-Citramalyl-CoA <=> Acetyl-CoA + Pyruvate (R00237, EC 4.1.3.25)
  L-Alanine + 2-Oxoglutarate <=> Pyruvate + L-Glutamate (R00258, EC 2.6.1.2)
  (R)-Lactate + Acceptor <=> Pyruvate + Reduced acceptor (R00297, EC 1.1.99.6)
  Acetylpyruvate + H2O <=> Acetate + Pyruvate (R00324, EC 3.7.1.6)
  (S)-2-Methylmalate <=> Acetate + Pyruvate (R00325, EC 4.1.3.22)
  ATP + Pyruvate + HCO3- <=> ADP + Orthophosphate + Oxaloacetate (R00344, EC 6.4.1.1)
  4-Carboxy-4-hydroxy-2-oxoadipate <=> Oxaloacetate + Pyruvate (R00350, EC 4.1.3.17)
  Malonyl-CoA + Pyruvate <=> Acetyl-CoA + Oxaloacetate (R00353, EC 2.1.3.1)
  N-(Carboxymethyl)-D-alanine + NAD+ + H2O <=> Glycine + Pyruvate + NADH + H+ (R00368, EC 1.5.1.22)
  L-Alanine + Glyoxylate <=> Pyruvate + Glycine (R00369, EC 2.6.1.44, 2.6.1.-)
  L-Alanine + NAD+ + H2O <=> Pyruvate + Ammonia + NADH + H+ (R00396, EC 1.4.1.1)
  Alanopine + NAD+ + H2O <=> L-Alanine + Pyruvate + NADH + H+ (R00398, EC 1.5.1.17)
  L-Alanine + Oxaloacetate <=> Pyruvate + L-Aspartate (R00400, EC 2.6.1.12)
  (2S,3R)-3-Hydroxybutane-1,2,3-tricarboxylate <=> Pyruvate + Succinate (R00409, EC 4.1.3.30)
  GTP + Pyruvate <=> GDP + Phosphoenolpyruvate (R00430, EC 2.7.1.40)
  D-Lysopine + NADP+ + H2O <=> L-Lysine + Pyruvate + NADPH + H+ (R00452, EC 1.5.1.16)
  L-Lysine + Pyruvate <=> L-2-Aminoadipate 6-semialdehyde + L-Alanine (R00453, EC 2.6.1.71)
  4-Hydroxy-2-oxoglutarate <=> Pyruvate + Glyoxylate (R00470, EC 4.1.3.16, 4.1.3.42)
  (4R)-4-Hydroxy-2-oxoglutarate <=> Pyruvate + Glyoxylate (R00471, EC 4.1.3.16)
  L-Serine O-sulfate + H2O <=> Pyruvate + Ammonia + Sulfate (R00532, EC 4.3.1.10)
  3-Acylpyruvate + H2O <=> Carboxylate + Pyruvate (R00543, EC 3.7.1.5)
  Octopine + NAD+ + H2O <=> L-Arginine + Pyruvate + NADH + H+ (R00562, EC 1.5.1.11)
  CTP + Pyruvate <=> CDP + Phosphoenolpyruvate (R00572, EC 2.7.1.40)
  L-Glutamine + Pyruvate <=> 2-Oxoglutaramate + L-Alanine (R00576, EC 2.6.1.15)
  L-Serine + Pyruvate <=> Hydroxypyruvate + L-Alanine (R00585, EC 2.6.1.51)
  UTP + Pyruvate <=> UDP + Phosphoenolpyruvate (R00659, EC 2.7.1.40)
  N5-(L-1-Carboxyethyl)-L-ornithine + NADP+ + H2O <=> L-Ornithine + Pyruvate + NADPH + H+ (R00666, EC 1.5.1.24)
  L-Tryptophan + H2O <=> Indole + Pyruvate + Ammonia (R00673, EC 4.1.99.1)
  L-Phenylalanine + Pyruvate <=> Phenylpyruvate + L-Alanine (R00692, EC 2.6.1.58)
  (S)-Lactate + NAD+ <=> Pyruvate + NADH + H+ (R00703, EC 1.1.1.27)
  (R)-Lactate + NAD+ <=> Pyruvate + NADH + H+ (R00704, EC 1.1.1.28)
  ITP + Pyruvate <=> IDP + Phosphoenolpyruvate (R00724, EC 2.7.1.40)
  L-Tyrosine + H2O <=> Phenol + Pyruvate + Ammonia (R00728, EC 4.1.99.2)
  Acetaldehyde + Pyruvate <=> 4-Hydroxy-2-oxopentanoate (R00750, EC 4.1.3.39)
  L-Cysteine + H2O <=> Hydrogen sulfide + Pyruvate + Ammonia (R00782, EC 4.4.1.1, 4.4.1.13)
  beta-Alanopine + NAD+ + H2O <=> beta-Alanine + Pyruvate + NADH + H+ (R00906, EC 1.5.1.26)
  L-Alanine + 3-Oxopropanoate <=> Pyruvate + beta-Alanine (R00907, EC 2.6.1.18)
  (S)-Methylmalonyl-CoA + Pyruvate <=> Propanoyl-CoA + Oxaloacetate (R00930, EC 2.1.3.1)
  Chorismate + Ammonia <=> Anthranilate + Pyruvate + H2O (R00985, EC 4.1.3.27)
  Chorismate + L-Glutamine <=> Anthranilate + Pyruvate + L-Glutamate (R00986, EC 4.1.3.27)
  Phosphoenolpyruvate + Glycerone <=> Pyruvate + Glycerone phosphate (R01012, EC 2.7.1.121)
  3-Chloro-D-alanine + H2O <=> Pyruvate + Hydrochloric acid + Ammonia (R01031, EC 4.5.1.2)
  Cl- + Pyruvate + Ammonia <=> 3-Chloro-L-alanine + H2O (R01032)
  2-Dehydro-3-deoxy-6-phospho-D-galactonate <=> Pyruvate + D-Glyceraldehyde 3-phosphate (R01064, EC 4.1.2.21, 4.1.2.55)
  3-Fumarylpyruvate + H2O <=> Fumarate + Pyruvate (R01085, EC 3.7.1.20, 3.7.1.5)
  dATP + Pyruvate <=> dADP + Phosphoenolpyruvate (R01138, EC 2.7.1.40)
  Pyridoxamine phosphate + Pyruvate <=> Pyridoxal phosphate + D-Alanine (R01147)
  D-Alanine + 2-Oxoglutarate <=> Pyruvate + D-Glutamate (R01148, EC 2.6.1.21)
  2 Reduced ferredoxin + Acetyl-CoA + CO2 + 2 H+ <=> 2 Oxidized ferredoxin + Pyruvate + CoA (R01196, EC 1.2.7.1, 1.2.7.11)
  L-Valine + Pyruvate <=> 3-Methyl-2-oxobutanoic acid + L-Alanine (R01215, EC 2.6.1.66)
  L-Alanine + 2-Oxo acid <=> Pyruvate + L-Amino acid (R01261, EC 2.6.1.12)
  L-Cystathionine + H2O <=> L-Homocysteine + Ammonia + Pyruvate (R01286, EC 4.4.1.13)
  4-Hydroxybenzoate + Pyruvate <=> Chorismate (R01302, EC 4.1.3.40)
  Glycolate + Pyruvate <=> 5-Hydroxy-2,4-dioxopentanoate + H2O (R01335, EC 3.7.1.-)
  D-Amino acid + Pyruvate <=> 2-Oxo acid + D-Alanine (R01344, EC 2.6.1.21)
  (2R,3S)-2,3-Dimethylmalate <=> Propanoate + Pyruvate (R01355, EC 4.1.3.32)
  (S)-Lactate + Oxaloacetate <=> (S)-Malate + Pyruvate (R01447, EC 1.1.99.7)
  3-Deoxy-D-manno-octulosonate <=> Pyruvate + D-Arabinose (R01576, EC 4.1.2.23)
  N-Methyl-L-alanine + H2O + NADP+ <=> Pyruvate + Methylamine + NADPH + H+ (R01584, EC 1.4.1.17)
  4-Hydroxy-2-oxo-heptanedioate <=> Succinate semialdehyde + Pyruvate (R01645, EC 4.1.2.52)
  Succinate semialdehyde + Pyruvate <=> 2,4-Dihydroxyhept-2-enedioate (R01647, EC 4.1.2.52)
  Tauropine + NAD+ + H2O <=> Taurine + Pyruvate + NADH + H+ (R01683, EC 1.5.1.23)
  Pyruvate + Enzyme N6-(lipoyl)lysine <=> [Dihydrolipoyllysine-residue acetyltransferase] S-acetyldihydrolipoyllysine + CO2 (R01699, EC 1.2.4.1)
  Pyridoxamine + Pyruvate <=> Pyridoxal + L-Alanine (R01712, EC 2.6.1.30)
  2-Dehydro-3-deoxy-D-xylonate <=> Pyruvate + Glycolaldehyde (R01782, EC 4.1.2.28)
  2-Dehydro-3-deoxy-L-arabinonate <=> Pyruvate + Glycolaldehyde (R01784, EC 4.1.2.18)
  N-Acetylneuraminate <=> N-Acetyl-D-mannosamine + Pyruvate (R01811, EC 4.1.3.3)
  dGTP + Pyruvate <=> dGDP + Phosphoenolpyruvate (R01858, EC 2.7.1.40)
  D-Cysteine + H2O <=> Hydrogen sulfide + Ammonia + Pyruvate (R01874, EC 4.4.1.15)
  (R)-3-Amino-2-methylpropanoate + Pyruvate <=> 2-Methyl-3-oxopropanoate + L-Alanine (R02050, EC 2.6.1.40)
  2-Dehydro-3-deoxy-L-rhamnonate <=> (S)-Lactaldehyde + Pyruvate (R02261, EC 4.1.2.53)
  5-Aminolevulinate + Pyruvate <=> 4,5-Dioxopentanoate + L-Alanine (R02271, EC 2.6.1.43)
  L-2,4-Diaminobutanoate + Pyruvate <=> L-Aspartate 4-semialdehyde + L-Alanine (R02293, EC 2.6.1.46)
  Nucleoside triphosphate + Pyruvate <=> NDP + Phosphoenolpyruvate (R02320, EC 2.7.1.40)
  L-Cystine + H2O <=> Pyruvate + Ammonia + Thiocysteine (R02408, EC 4.4.1.1, 4.4.1.13)
  Phosphoenolpyruvate + Protein histidine <=> Pyruvate + Protein N(pi)-phospho-L-histidine (R02628, EC 2.7.3.9)
  D-Glyceraldehyde 3-phosphate + Pyruvate <=> 5-(2-Hydroxyethyl)-4-methylthiazole (R02721)
  5-Dehydro-4-deoxy-D-glucarate <=> Pyruvate + 2-Hydroxy-3-oxopropanoate (R02754, EC 4.1.2.20)
  S-Alkyl-L-cysteine + H2O <=> Alkyl thiol + Ammonia + Pyruvate (R02953, EC 4.4.1.13)
  Pyruvate + Aminomalonate <=> L-Alanine + Oxomalonate (R02970, EC 2.6.1.47)
  D-Methionine + Pyruvate <=> 4-Methylthio-2-oxobutanoic acid + L-Alanine (R03001, EC 2.6.1.41)
  Isochorismate + H2O <=> (2S,3S)-2,3-Dihydro-2,3-dihydroxybenzoate + Pyruvate (R03037, EC 3.3.2.1)
  2-Acetolactate + Thiamin diphosphate <=> 2-(alpha-Hydroxyethyl)thiamine diphosphate + Pyruvate (R03050, EC 2.2.1.6)
  2-Dehydro-3-deoxy-D-fuconate <=> Pyruvate + (R)-Lactaldehyde (R03081, EC 4.1.2.18)
  Mercaptopyruvate + Thioredoxin <=> Hydrogen sulfide + Pyruvate + Thioredoxin disulfide (R03105, EC 2.8.1.2)
  Pyruvate + Ubiquinone + H2O <=> Acetate + Ubiquinol + CO2 (R03145, EC 1.2.5.1)
  2-Hydroxy-3-oxopropanoate + Pyruvate <=> 2-Dehydro-3-deoxy-D-glucarate (R03277, EC 4.1.2.20)
  (3E)-4-(2-Carboxyphenyl)-2-oxobut-3-enoate + H2O <=> 2-Carboxybenzaldehyde + Pyruvate (R03465, EC 4.1.2.34)
  1D-1-Guanidino-3-amino-1,3-dideoxy-scyllo-inositol + Pyruvate <=> 1D-1-Guanidino-1-deoxy-3-dehydro-scyllo-inositol + L-Alanine (R03502, EC 2.6.1.56)
  L-Cysteine-S-conjugate + H2O <=> Aryl thiol + Ammonia + Pyruvate (R03528, EC 4.4.1.13)
  (2S)-2-{[1-(R)-Carboxyethyl]amino}pentanoate + NAD+ + H2O <=> L-Norvaline + Pyruvate + NADH + H+ (R03732, EC 1.5.1.28)
  Pyruvate oxime + Acetone <=> Pyruvate + Acetone oxime (R03796, EC 2.6.3.1)
  2,2-Dialkylglycine + Pyruvate <=> Dialkyl ketone + CO2 + L-Alanine (R03854, EC 4.1.1.64)
  2-Aminoethylphosphonate + Pyruvate <=> Phosphonoacetaldehyde + L-Alanine (R04152, EC 2.6.1.37)
  L-Alanine + (S)-Methylmalonate semialdehyde <=> Pyruvate + L-3-Aminoisobutanoate (R04187, EC 2.6.1.18)
  L-Mimosine + H2O <=> 3-Hydroxy-4H-pyrid-4-one + Pyruvate + Ammonia (R04350, EC 4.3.3.8)
  (S)-2-Acetolactate + Thiamin diphosphate <=> 2-(alpha-Hydroxyethyl)thiamine diphosphate + Pyruvate (R04672, EC 2.2.1.6)
  3-Sulfinylpyruvate + H2O <=> Sulfite + Pyruvate (R04861)
  L-Selenocystathionine + H2O <=> Selenohomocysteine + Ammonia + Pyruvate (R04941, EC 4.4.1.13)
  Salicylaldehyde + Pyruvate <=> trans-o-Hydroxybenzylidenepyruvate + H2O (R05136, EC 4.1.2.45)
  Propanal + Pyruvate <=> 4-Hydroxy-2-oxohexanoic acid (R05298, EC 4.1.3.43)
  2-Hydroxy-4-(1-oxo-1,3-dihydro-2H-inden-2-ylidene)-but-2-enoic acid + H2O <=> 2-Formyl-1-indanone + Pyruvate (R05538)
  2-Hydroxy-4-(2-oxo-1,3-dihydro-2H-inden-1-ylidene)but-2-enoic acid + H2O <=> 1-Formyl-2-indanone + Pyruvate (R05544)
  4-Amino-4-deoxychorismate <=> 4-Aminobenzoate + Pyruvate (R05553, EC 4.1.3.38)
  2-Dehydro-3-deoxy-6-phospho-D-gluconate <=> D-Glyceraldehyde 3-phosphate + Pyruvate (R05605, EC 4.1.2.14, 4.1.2.55)
  Pyruvate + D-Glyceraldehyde 3-phosphate <=> 1-Deoxy-D-xylulose 5-phosphate + CO2 (R05636, EC 2.2.1.7)
  cis-4-(1'-Hydroxynaphth-2'-yl)-2-oxobut-3-enoate + H2O <=> 1-Hydroxy-2-naphthaldehyde + Pyruvate (R05648, EC 4.1.2.-)
  Taurine + Pyruvate <=> Sulfoacetaldehyde + L-Alanine (R05652, EC 2.6.1.77)
  D-Alanine + H2O + Oxygen <=> Pyruvate + Ammonia + Hydrogen peroxide (R05861, EC 1.4.3.19, 1.4.3.3)
  Isochorismate <=> Salicylate + Pyruvate (R06602, EC 4.2.99.21)
  Chorismate <=> Salicylate + Pyruvate (R06603)
  2-Hydroxy-3-methylbenzalpyruvate + H2O <=> 3-Methylsalicylaldehyde + Pyruvate (R06913, EC 4.2.1.-)
  2-Hydroxy-3-carboxybenzalpyruvate + H2O <=> 3-Formylsalicylic acid + Pyruvate (R06923, EC 4.2.1.-)
  2-Hydroxy-4-hydroxymethylbenzalpyruvate + H2O <=> 4-Hydroxymethylsalicylaldehyde + Pyruvate (R06934, EC 4.2.1.-)
  Acetyl-CoA + Pyruvate + H2O <=> (R)-2-Methylmalate + CoA (R07399, EC 2.3.3.21)
  (2R)-3-Sulfolactate <=> Pyruvate + HSO3- (R07633, EC 4.4.1.24)
  L-Cysteate + H2O <=> Pyruvate + HSO3- + Ammonia (R07634, EC 4.4.1.25)
  (Z)-4-(2-Hydroxy-5-sulfonatophenyl)-2-oxo-3-butenoate + 2 H2O <=> 5-Sulfosalicylate + Pyruvate (R07685)
  4-(3-Hydroxy-2-naphthyl)-2-oxobut-3-enoic acid + 2 H2O <=> 3-Hydroxy-2-naphthoate + Pyruvate (R07692)
  (3Z)-4-(2-Carboxyphenyl)-2-oxobut-3-enoate + H2O <=> 2-Carboxybenzaldehyde + Pyruvate (R07713, EC 4.1.2.34)
  2-Succinyl-5-enolpyruvyl-6-hydroxy-3-cyclohexene-1-carboxylate <=> (1R,6R)-6-Hydroxy-2-succinylcyclohexa-2,4-diene-1-carboxylate + Pyruvate (R08166, EC 4.2.99.20)
  S-(Indolylmethylthiohydroximoyl)-L-cysteine + H2O <=> Indolylmethylthiohydroximate + Pyruvate + Ammonia (R08170, EC 4.4.1.-)
  L-Arginine + Pyruvate <=> 5-Guanidino-2-oxopentanoate + L-Alanine (R08197, EC 2.6.1.84)
  3-Phosphonopyruvate + H2O <=> Pyruvate + Orthophosphate (R08200, EC 3.11.1.3)
  Isoniazid + Pyruvate <=> Isoniazid pyruvate + H2O (R08253)
  2-Dehydro-3-deoxy-D-gluconate <=> D-Glyceraldehyde + Pyruvate (R08570, EC 4.1.2.51, 4.1.2.55)
  Pyruvate + 2-Oxobutanoate <=> (S)-2-Aceto-2-hydroxybutanoate + CO2 (R08648, EC 2.2.1.6)
  S-(Phenylacetothiohydroximoyl)-L-cysteine + H2O <=> Phenylacetothiohydroximate + Pyruvate + Ammonia (R08654, EC 4.4.1.-)
  S-(Hydroxyphenylacetothiohydroximoyl)-L-cysteine + H2O <=> p-Hydroxyphenylacetothiohydroximate + Pyruvate + Ammonia (R08660, EC 4.4.1.-)
  S-(4-Methylthiobutylthiohydroximoyl)-L-cysteine + H2O <=> 4-Methylthiobutylthiohydroximate + Pyruvate + Ammonia (R08667, EC 4.4.1.-)
  S-Alkyl-thiohydroximate + H2O <=> Thiohydroximic acid + Pyruvate + Ammonia (R08686, EC 4.4.1.-)
  Dehydroalanine + H2O <=> Pyruvate + Ammonia (R08698)
  Putrescine + Pyruvate <=> 4-Aminobutyraldehyde + L-Alanine (R08714, EC 2.6.1.113, 2.6.1.-)
  3 Cadaverine + 4 Pyruvate <=> 17-Oxosparteine + 4 L-Alanine + 3 H2O (R09048)
  Benzoate + Pyruvate <=> Pyruvophenone + CO2 (R09088)
  cis,cis-2,4-Dihydroxy-5-methyl-6-oxo-2,4-hexadienoate + H2O <=> (S)-Methylmalonate semialdehyde + Pyruvate (R09238, EC 3.7.1.-)
  L-Tyrosine + Pyruvate <=> 3-(4-Hydroxyphenyl)pyruvate + L-Alanine (R09254, EC 2.6.1.58)
  Se-Methyl-L-selenocysteine + H2O <=> Pyruvate + Ammonia + Methaneselenol (R09366, EC 4.4.1.1, 4.4.1.13)
  L-Aspartate 4-semialdehyde + Pyruvate <=> (2S,4S)-4-Hydroxy-2,3,4,5-tetrahydrodipicolinate + H2O (R10147, EC 4.3.3.7)
  4-Aminobutanoate + Pyruvate <=> Succinate semialdehyde + L-Alanine (R10178, EC 2.6.1.96)
  L-Tryptophan + Pyruvate <=> Indolepyruvate + L-Alanine (R10180, EC 2.6.1.99)
  (4S)-4-Hydroxy-2-oxoglutarate <=> Pyruvate + Glyoxylate (R10283, EC 4.1.3.16, 4.1.3.42)
  (S)-(2,4-Dichlorophenoxy)propanoate + 2-Oxoglutarate + Oxygen <=> 2,4-Dichlorophenol + Pyruvate + Succinate + CO2 (R10487, EC 1.14.11.43)
  (S)-2-(4-Chloro-2-methylphenoxy)propanoate + 2-Oxoglutarate + Oxygen <=> 4-Chloro-2-methylphenol + Pyruvate + Succinate + CO2 (R10527, EC 1.14.11.43)
  Mecoprop-P + 2-Oxoglutarate + Oxygen <=> 4-Chloro-2-methylphenol + Pyruvate + Succinate + CO2 (R10539, EC 1.14.11.44)
  (R)-(2,4-Dichlorophenoxy)propanoate + 2-Oxoglutarate + Oxygen <=> 2,4-Dichlorophenol + Pyruvate + Succinate + CO2 (R10542, EC 1.14.11.44)
  2-Dehydro-3-deoxy-L-galactonate <=> Pyruvate + L-Glyceraldehyde (R10550, EC 4.1.2.54)
  N1-Methylguanine in tRNA(Phe) + Pyruvate + S-Adenosyl-L-methionine <=> 4-Demethylwyosine in tRNA(Phe) + L-Methionine + 5'-Deoxyadenosine + CO2 + H2O (R10552, EC 4.1.3.44)
  Chorismate + H2O <=> (4R,5R)-4,5-Dihydroxycyclohexa-1(6),2-diene-1-carboxylate + Pyruvate (R10583, EC 3.3.2.13)
  Chorismate <=> 3-Hydroxybenzoate + Pyruvate (R10597, EC 4.1.3.45)
  2-Dehydro-3-deoxy-D-galactonate <=> Pyruvate + D-Glyceraldehyde (R10616, EC 4.1.2.51, 4.1.2.55)
  (3R)-Citramalyl-CoA <=> Acetyl-CoA + Pyruvate (R10674, EC 4.1.3.46)
  2,4-Diketo-3-deoxy-L-fuconate + H2O <=> (S)-Lactate + Pyruvate (R10691, EC 3.7.1.26)
  Pyruvate + CoA + Oxidized flavodoxin <=> Acetyl-CoA + CO2 + Reduced flavodoxin (R10866, EC 1.2.8.1, 1.2.7.-)
  L-Alanine + 2-Oxobutanoate <=> Pyruvate + (S)-2-Aminobutanoate (R10992, EC 2.6.1.44)
  S-(Hercyn-2-yl)-L-cysteine S-oxide + Reduced acceptor <=> Ergothioneine + Pyruvate + Ammonia + Acceptor (R11023, EC 4.4.1.36)
  (5-Formylfuran-3-yl)methyl phosphate + L-Alanine <=> [5-(Aminomethyl)furan-3-yl]methyl phosphate + Pyruvate (R11038, EC 2.6.1.108)
  2-Iminopropanoate + H2O <=> Pyruvate + Ammonia (R11099, EC 3.5.99.10, 4.1.99.1)
  Pyruvate + trans-2-Octenal <=> (S)-3-Acetyloctanal + CO2 (R11141, EC 2.2.1.12)
  2-Dehydro-3,6-dideoxy-6-sulfo-D-gluconate <=> (2S)-3-Sulfolactaldehyde + Pyruvate (R11213, EC 4.1.2.58)
  Maleylpyruvate + H2O <=> Maleic acid + Pyruvate (R11257, EC 3.7.1.23)
  Methylglyoxal + H2O + Oxygen <=> Pyruvate + Hydrogen peroxide (R11352, EC 1.2.3.15)
  2-Amino-2-deoxyisochorismate + H2O <=> (5S,6S)-6-Amino-5-hydroxycyclohexa-1,3-diene-1-carboxylate + Pyruvate (R11463, EC 3.3.2.15)
  (R)-Lactate + Quinone <=> Pyruvate + Hydroquinone (R11591, EC 1.1.5.12)
  Pyruvate + (R)-2-Hydroxyglutarate <=> (R)-Lactate + 2-Oxoglutarate (R11593, EC 1.1.99.40)
  Lactate + 2 NAD+ + 2 Reduced ferredoxin <=> Pyruvate + 2 NADH + 2 Oxidized ferredoxin (R11676, EC 1.1.1.436)
  S-(Hercyn-2-yl)-L-cysteine S-oxide + H2O <=> 2-(Hydroxysulfanyl)hercynine + Pyruvate + Ammonia (R11864, EC 4.4.1.36)
  (S)-Lactate + Oxygen <=> Pyruvate + Hydrogen peroxide (R11996, EC 1.1.3.2)
  L-Cysteine-S-conjugate + H2O <=> Thiol + Ammonia + Pyruvate (R12188, EC 4.4.1.13)
  Oxaloacetate + 2 Sodium cation <=> Pyruvate + CO2 + 2 Sodium cation (R12212, EC 7.2.4.2)
  Staphylopine + NADP+ + H2O <=> (2S)-2-Amino-4-{[(1R)-1-carboxy-2-(1H-imidazol-4-yl)ethyl]amino}butanoate + Pyruvate + NADPH + H+ (R12237, EC 1.5.1.52)
  (2E,5S,6E,8E,10E)-1-Aminododeca-2,6,8,10-tetraen-5-ol + Pyruvate <=> (2E,5S,6E,8E,10E)-5-Hydroxydodeca-2,6,8,10-tetraenal + L-Alanine (R12343, EC 2.6.1.115)
  4-Hydroxy-3-methoxy-benzaldehyde + L-Alanine <=> Vanillylamine + Pyruvate (R12622, EC 2.6.1.119)
  Mercaptopyruvate + [Protein]-L-cysteine <=> Pyruvate + [Protein]-S-sulfanyl-L-cysteine (R12689, EC 2.8.1.2)
  Octopine + H2O + Acceptor <=> L-Arginine + Pyruvate + Reduced acceptor (R12707)
  Aceneuramate <=> N-Acetyl-D-mannosamine + Pyruvate (R12768, EC 4.1.3.3)
  (R)-Lactate + 2 NAD+ + 2 Reduced ferredoxin <=> Pyruvate + 2 NADH + 2 Oxidized ferredoxin (R13049, EC 1.1.1.436)
  (S)-Lactate + 2 NAD+ + 2 Reduced ferredoxin <=> Pyruvate + 2 NADH + 2 Oxidized ferredoxin (R13050, EC 1.1.1.436)
  2-Dehydro-3-deoxy-L-fuconate <=> Pyruvate + (S)-Lactaldehyde (R13181, EC 4.1.2.64)
  5 ATP + 6 NADPH + 3 HCO3- + Quinone + 6 H+ <=> 3 ADP + 2 AMP + 6 NADP+ + Pyruvate + 3 Orthophosphate + 2 Diphosphate + Hydroquinone + H2O (R13209)

## Pathways
  Glycolysis / Gluconeogenesis (map00010)
  Citrate cycle (TCA cycle) (map00020)
  Pentose phosphate pathway (map00030)
  Pentose and glucuronate interconversions (map00040)
  Ascorbate and aldarate metabolism (map00053)
  Alanine, aspartate and glutamate metabolism (map00250)
  Glycine, serine and threonine metabolism (map00260)
  Monobactam biosynthesis (map00261)
  Cysteine and methionine metabolism (map00270)
  Valine, leucine and isoleucine biosynthesis (map00290)
  Arginine and proline metabolism (map00330)
  Tyrosine metabolism (map00350)
  Phenylalanine metabolism (map00360)
  Benzoate degradation (map00362)
  Taurine and hypotaurine metabolism (map00430)
  Phosphonate and phosphinate metabolism (map00440)
  D-Amino acid metabolism (map00470)
  Sulfoquinovose metabolism (map00566)
  Pyruvate metabolism (map00620)
  Dioxin degradation (map00621)
  Xylene degradation (map00622)
  Glyoxylate and dicarboxylate metabolism (map00630)
  Butanoate metabolism (map00650)
  C5-Branched dibasic acid metabolism (map00660)
  Methane metabolism (map00680)
  Carbon fixation in photosynthetic organisms (map00710)
  Carbon fixation pathways in prokaryotes (map00720)
  Thiamine metabolism (map00730)
  Nicotinate and nicotinamide metabolism (map00760)
  Pantothenate and CoA biosynthesis (map00770)
  Lipoic acid metabolism (map00785)
  Terpenoid backbone biosynthesis (map00900)
  Steroid degradation (map00984)
  Biosynthesis of various other secondary metabolites (map00997)
  Biosynthesis of various antibiotics (map00998)
  Biosynthesis of plant secondary metabolites (map01060)
  Biosynthesis of phenylpropanoids (map01061)
  Biosynthesis of terpenoids and steroids (map01062)
  Biosynthesis of alkaloids derived from shikimate pathway (map01063)
  Biosynthesis of alkaloids derived from ornithine, lysine and nicotinic acid (map01064)
  Biosynthesis of alkaloids derived from histidine and purine (map01065)
  Biosynthesis of alkaloids derived from terpenoid and polyketide (map01066)
  Biosynthesis of plant hormones (map01070)
  Metabolic pathways (map01100)
  Biosynthesis of secondary metabolites (map01110)
  Microbial metabolism in diverse environments (map01120)
  Carbon metabolism (map01200)
  2-Oxocarboxylic acid metabolism (map01210)
  Degradation of aromatic compounds (map01220)
  Biosynthesis of amino acids (map01230)
  Biosynthesis of cofactors (map01240)
  Vancomycin resistance (map01502)
  Two-component system (map02020)
  Phosphotransferase system (PTS) (map02060)
  HIF-1 signaling pathway (map04066)
  AMPK signaling pathway (map04152)
  Insulin secretion (map04911)
  Glucagon signaling pathway (map04922)
  Type II diabetes mellitus (map04930)
  Insulin resistance (map04931)
  Central carbon metabolism in cancer (map05230)
  Diabetic cardiomyopathy (map05415)

## Modules
  Glycolysis (Embden-Meyerhof pathway), glucose => pyruvate (M00001)
  Glycolysis, core module involving three-carbon compounds (M00002)
  Entner-Doudoroff pathway, glucose-6P => glyceraldehyde-3P + pyruvate (M00008)
  Valine/isoleucine biosynthesis, pyruvate => valine / 2-oxobutanoate => isoleucine (M00019)
  D-Glucuronate degradation, D-glucuronate => pyruvate + D-glyceraldehyde-3P (M00061)
  C5 isoprenoid biosynthesis, non-mevalonate pathway (M00096)
  CAM (Crassulacean acid metabolism), light (M00169)
  C4-dicarboxylic acid cycle, NAD - malic enzyme type (M00171)
  C4-dicarboxylic acid cycle, NADP - malic enzyme type (M00172)
  Reductive citrate cycle (Arnon-Buchanan cycle) (M00173)
  Pyruvate oxidation, pyruvate => acetyl-CoA (M00307)
  Semi-phosphorylative Entner-Doudoroff pathway, gluconate => glycerate-3P (M00308)
  Non-phosphorylative Entner-Doudoroff pathway, gluconate/galactonate => glycerate (M00309)
  Dicarboxylate-hydroxybutyrate cycle (M00374)
  3-Hydroxypropionate bi-cycle (M00376)
  Isoleucine biosynthesis, pyruvate => 2-oxobutanoate (M00535)
  Catechol meta-cleavage, catechol => acetyl-CoA / 4-methylcatechol => propanoyl-CoA (M00569)
  Incomplete reductive citrate cycle, acetyl-CoA => oxoglutarate (M00620)
  D-Galacturonate degradation (bacteria), D-galacturonate => pyruvate + D-glyceraldehyde-3P (M00631)
  Semi-phosphorylative Entner-Doudoroff pathway, gluconate/galactonate => glycerate-3P (M00633)
  Betaine degradation, bacteria, betaine => pyruvate (M00975)

## Networks
  Citrate cycle and pyruvate metabolism (nt06031)
  Lipoic acid metabolism (nt06032)
  Human papillomavirus (HPV) (nt06166)

## Classification
  Compounds with biological roles > Organic acids > Carboxylic acids > 2-Oxocarboxylic acids
  Lipids > FA  Fatty acyls > FA01 Fatty Acids and Conjugates > FA0106 Oxo fatty acids

## Cross-references
  CAS: 127-17-3
  PubChem: 3324
  ChEBI: 15361 32816
  LIPIDMAPS: LMFA01060077
  KNApSAcK: C00001200
  PDB-CCD: PYR[PDBj]
  NIKKAJI: J2.015J
